MNXR177074: RXN-8109.c

Reaction: methanofuran biosynththesis intermediate MF1 = methanofuran biosynththesis intermediate MF2 + phosphate
Mass and charge balanced.
Compounds:
- methanofuran biosynththesis intermediate MF1 (MNXM531792; seedM:cpd24808), C6H9O13P2, charge -5, SMILES O=C([O-])C(O)(CC(O)(CO)COP(=O)([O-])[O-])OP(=O)([O-])[O-]
- methanofuran biosynththesis intermediate MF2 (MNXM531793; seedM:cpd24809), C6H8O9P, charge -3, SMILES O=C([O-])C(=O)CC(O)(CO)COP(=O)([O-])[O-]
- phosphate (MNXM9; chebi:43474), HO4P, charge -2, SMILES [H]OP(=O)([O-])[O-]

The same reaction in each source database:
- ModelSEED rxn24619 (RXN-8109.c): methanofuran biosynththesis intermediate MF1 = Phosphate + methanofuran biosynththesis intermediate MF2
